Organism: Anaeromyxobacter dehalogenans (strain 2CP-C)

Sub-pathway: L-methionine from S-methyl-5-thio-alpha-D-ribose 1-phosphate
Step 1 of 6: Methylthioribose-1-phosphate isomerase, gene mtnA (Adeh_4186), UniProt Q2IH96, EC 5.3.1.23
  5-(methylsulfanyl)-alpha-D-ribose 1-phosphate = 5-(methylsulfanyl)-D-ribulose 1-phosphate [RHEA:19989]
  Evidence for the pathway: by sequence model

Pathway: L-methionine biosynthesis via salvage pathway (amino-acid biosynthesis) in Anaeromyxobacter dehalogenans (strain 2CP-C).
